Kinetic measurements of one enzymatic reaction
Arabidopsis thaliana: enzyme, SWEET12 (O82587). Source: Sucrose efflux mediated by SWEET proteins as a key step for phloem transport (PMID 22157085).
  forward direction; rate law Michaelis-Menten; recombinant; pH 7.5, 20 °C; Vmax 5.817e-13 ± 7.667e-14 mol/s, Km(Sucrose) 0.0718 ± 0.0143 M, concentration(Sucrose) 0 to 0.05 M
Arabidopsis thaliana: enzyme, SUC1 (Q39232). Source: His-65 in the proton-sucrose symporter is an essential amino acid whose modification with site-directed mutagenesis increases transport activity (PMID 9671798).
  forward direction; recombinant; pH 5.2; Vmax 2.95e-09 mol s^-1 g^-1, Km(Sucrose) 0.0005 M, concentration(Sucrose) 0 to 0.001 M
  forward direction
Arabidopsis thaliana: enzyme, SUC5 (Q9C8X2). Source: Plant sucrose-H+ symporters mediate the transport of vitamin H (PMID 11115131).
  forward direction; rate law Michaelis-Menten; recombinant; pH 5.5, 30 °C; concentration(Sucrose) 0.000125 to 0.002 M, Km(Sucrose) 0.001 M
Arabidopsis thaliana:
  forward direction; recombinant; pH 6, 32 °C; Km(Sucrose) 0.0019 M
Saccharum officinarum: enzyme. Source: Analysis of sucrose accumulation in the sugar cane culm on the basis of in vitro kinetic data (PMID 11513743).
  forward direction; tissue stem; rate law Michaelis-Menten; volume 1 l, Vmax 1.667e-05 M s^-1, concentration(Sucrose) 0.001 M, Km(Sucrose) 0.1 M

Reaction: Sucrose <-> Sucrose (SABIO-RK)